Reaction: 3 S-adenosyl-L-homocysteine + N(6),N(6),N(6)-trimethyl-L-lysine + 3 H(+) = 3 S-adenosyl-L-methionine + L-lysine
Mass and charge balanced.
Compounds:
- S-adenosyl-L-homocysteine (MNXM1102167; chebi:57856), C14H20N6O5S, charge 0, SMILES NC1=NC=NC2=C1N=CN2[C@@H]1O[C@H](CSCC[C@H]([NH3+])C(=O)[O-])[C@@H](O)[C@H]1O
- N(6),N(6),N(6)-trimethyl-L-lysine (MNXM1486; chebi:58100), C9H21N2O2, charge 1, SMILES C[N+](C)(C)CCCC[C@H]([NH3+])C(=O)[O-]
- H(+) (MNXM1; mnx:PROTON), H, charge 1, SMILES [H+]
- S-adenosyl-L-methionine (MNXM1363767; chebi:59789), C15H23N6O5S, charge 1, SMILES C[S+](CC[C@H]([NH3+])C(=O)[O-])C[C@H]1O[C@@H](N2C=NC3=C2N=CN=C3N)[C@H](O)[C@@H]1O
- L-lysine (MNXM1364268; chebi:32551), C6H15N2O2, charge 1, SMILES [NH3+]CCCC[C@H]([NH3+])C(=O)[O-]

The same reaction in each source database:
- BiGG: 3 S-Adenosyl-L-homocysteine + 3 H+ + N6,N6,N6-Trimethyl-L-lysine = 3 S-Adenosyl-L-methionine + L-Lysine

Names: Trimethyl lysine methyltransferase

Source identifiers: BiGG TMLT_c
MetaNetX MNXR163012
